Type: chemical
Organism: Homo sapiens

Targets:
1. [this chemical] down-regulates IGF1R by chemical inhibition. Other
2. [this chemical] down-regulates INSR by chemical inhibition. Other

Regulator: NVP-AEW541
Identifier: CID:11476171